Pathway figure: Doxorubicin resistance mechanisms in chondrosarcoma cells
Paper: siRNA-based targeting of antiapoptotic genes can reverse chemoresistance in P-glycoprotein expressing chondrosarcoma cells. Dae Won Kim, et al. Mol Cancer. 2009;8:28-28. PMC2689171, Figure 9
Possible Homo sapiens genes, matched automatically to the figure's text: CASP6, CASP5, CASP10, CASP14, CASP9, CASP8, BCL2, CASP4, CASP2, CASP12, CASP3, CASP1, CASP7, XIAP, BCL2L1

Caption: Doxorubicin resistance mechanisms in chondrosarcoma cells. A schematic diagram demonstrates a molecular pathway of apoptosis that is triggered by doxorubicin. Doxorubicin damages DNA. This DNA damage induces cytochorome C release in mitochondria which activates caspases, the effectors of apoptosis. P-glycoprotein inhibits doxorubicin effect by drug efflux. Bcl-2 and Bcl-xL block cytochrome c release. XIAP inhibits caspase activation.
